Neuronal Ca2+ as a therapeutic target in Alzheimer’s disease (AD)
Therapeutic Strategies to Target Calcium Dysregulation in Alzheimer’s Disease. Maria Calvo-Rodriguez, et al. Cells. 2020 Nov;9(11):2513. PMC7699688, F1

Neuronal Ca2+ as a therapeutic target in Alzheimer’s disease (AD). Schematic of Ca2+ dysregulation in neurons in AD that could be used as potential targets. In AD, Ca2+ dysregulation is present in many of the different compartments within neurons. In the plasma membrane, voltage-gated Ca2+ channels (VGCCs) and receptor operated Ca2+ channels, including N-methyl-d-aspartate receptors (NMDARs) and nicotinic acetylcholine receptors (nAChRs), allow for the influx of Ca2+ ions into the neuron after depolarization or ligand binding, respectively. Both Aβ and tau overactivate these channels and increase their function (A). In the endoplasmic reticulum (ER), Ca2+ is released via ryanodine receptors (RyRs) and inositol 1,4,5-trisphosphate receptors (IP3Rs) to the cytosol after stimulation. Ca2+ is then extruded by the sarco-endoplasmic reticulum ATPase (SERCA) pump, which actively consumes ATP while bringing Ca2+ into the lumen. AD-associated presenilin (PS) mutations impair IP3R and RyR signaling, increasing Ca2+ release into the cytosol, and diminish SERCA activity, increasing cytosolic Ca2+ concentration. Following ER Ca2+ depletion, the stromal-interacting molecule (STIM) interacts with the Orai channel in the plasma membrane to activate the store-operated Ca2+ entry (SOCE) pathway. SOCE is decreased by diverse familial AD (FAD) PS mutations and by soluble Aβ. Lastly, in order to facilitate the communication between mitochondria and ER, contact points known as mitochondrial-associated membranes (MAMs) are established. Increased association between the ER and mitochondria and enhanced Ca2+ transfer have been observed in AD (B). In the mitochondria, the voltage-dependent anion-selective channel protein (VDAC) lets Ca2+ across the outer mitochondrial membrane (OMM), and the mitochondrial Ca2+ uniporter (MCU) complex allows the influx of Ca2+ across the inner mitochondrial membrane (IMM). Ca2+ efflux is partially managed by the Na+/Ca2+ exchanger (NCLX). Both Aβ and tau (phospho-tau, p-tau) have been found in mitochondria. Elevated mitochondrial Ca2+ levels and decreased NCLX activity have been observed in AD (C). In the lysosome, the P/Q type VGCCs in their membrane regulate Ca2+ efflux into the cytosol, while the V-ATPase and Ca2+/H+ exchanger are in charge of lysosomal Ca2+ refilling (D). Additionally, Aβ and tau accumulate extracellularly and intracellularly, respectively, and lead to loss of dendritic spine density and synaptic function.
